Pathway: L-valine biosynthesis
Organism: Chlorobaculum parvum (strain DSM 263 / NCIMB 8327) (Chlorobium vibrioforme subsp. thiosulfatophilum)

Class: Amino-acid biosynthesis

Sub-pathway: L-valine from pyruvate
Step 3 of 4: Dihydroxy-acid dehydratase, gene ilvD (Cpar_0635), UniProt B3QMA2, EC 4.2.1.9
  (2R)-2,3-dihydroxy-3-methylbutanoate => 3-methyl-2-oxobutanoate + H2O [RHEA:24809]
  (2R,3R)-2,3-dihydroxy-3-methylpentanoate => (S)-3-methyl-2-oxopentanoate + H2O [RHEA:27694]
  Cofactors: [2Fe-2S] cluster, Mg(2+)
  Function: Functions in the biosynthesis of branched-chain amino acids. Catalyzes the dehydration of (2R,3R)-2,3-dihydroxy-3-methylpentanoate (2,3-dihydroxy-3-methylvalerate) into 2-oxo-3-methylpentanoate (2-oxo-3-methylvalerate) and of (2R)-2,3-dihydroxy-3-methylbutanoate (2,3-dihydroxyisovalerate) into 2-oxo-3-methylbutanoate (2-oxoisovalerate), the penultimate precursor to L-isoleucine and L-valine, respectively.
  Evidence for the pathway: by sequence model
